chromic chloride
Chelon saliens, Comparative Toxicogenomics Database, MeSH C022990

Chromic chloride results in decreased activity of protein:
- POR (PMID 17113746)
